Caption: The SREBP pathway. When cells are depleted of sterols and fatty acids, SREBPs are transported from the ER to the Golgi apparatus, in which they are first cleaved by the Golgi-localized Site-1 Protease (S1P). S1P cleaves SREBPs in the luminal loop between the two membrane-spanning sequences. Once the two halves of the SREBP are separated, a second Golgi protease, Site-2 Protease (S2P), cleaves the NH2-terminal bHLH-Zip domain of SREBPs at a site located three residues within the membrane-spanning region. After the second cleavage, the NH2-terminal domain is released from the membrane and enters the nucleus, in which it activates genes controlling lipid synthesis.
Paper: Regulation of Cholesterol and Fatty Acid Synthesis. Jin Ye, et al. Cold Spring Harb Perspect Biol. 2011 Jul;3(7):a004754. PMC3119913, F1
Pathway figure: The SREBP pathway
